D-glucarate degradation in Escherichia coli O157:H7

Class: Carbohydrate acid metabolism

Sub-pathway: 2,5-dioxopentanoate from D-glucarate
Step 1 of 2: Glucarate dehydratase, gene gudD (Z4102), UniProt P0AES3, EC 4.2.1.40
  D-glucarate = 5-dehydro-4-deoxy-D-glucarate + H2O [RHEA:14573]
  L-idarate = D-glucarate [RHEA:35619]
  Cofactors: Mg(2+)
  Evidence for the pathway: by similarity
